lyn (ZFIN:ZDB-GENE-040912-7)
Organism: Danio rerio
Type: Gene Ontology causal activity model

Annotated activities:
- lyn acts causally upstream of or within response to wounding [mutant phenotype: PMID 22101434]
- lyn acts causally upstream of or within regulation of neutrophil chemotaxis [mutant phenotype: PMID 22101434]
- lyn acts causally upstream of or within neutrophil chemotaxis [genetic interaction: PMID 25582859]